Fuentealb2016 - Genome-scale metabolic reconstruction (iPF215) of Piscirickettsia salmonis LF-89 (BioModels MODEL1610250000): genome-scale metabolic model of Piscirickettsia salmonis
Fuentealb2016 - Genome-scale metabolic reconstruction (iPF215) of Piscirickettsia salmonis LF-89
This model is described in the article:
Genome-scale metabolic reconstruction for the insidious bacterium in aquaculture Piscirickettsia salmonis.
Fuentealba P, Aros C, Latorre Y, Martínez I, Marshall S, Ferrer P, Albiol J, Altamirano C.
Bioresour. Technol. 2017 Jan; 223: 105-114
Piscirickettsia salmonis is a fish bacterium that causes the disease piscirickettsiosis in salmonids. This pathology is partially controlled by vaccines. The lack of knowledge has hindered its culture on laboratory and industrial scale. The study describes the metabolic phenotype of P. salmonis in culture. This study presents the first genome-scale model (iPF215) of the LF-89 strain of P. salmonis, describing the central metabolic pathway, biosynthesis and molecule degradation and transport mechanisms. The model was adjusted with experiment data, allowing the identification of the capacities that were not predicted by the automatic annotation of the genome sequences. The iPF215 model is comprised of 417 metabolites, 445 reactions and 215 genes, was used to reproduce the growth of P. salmonis (?max 0.052±0.005h(-1)). The metabolic reconstruction of the P. salmonis LF-89 strain obtained in this research provides a baseline that describes the metabolic capacities of the bacterium and is the basis for developing improvements to its cultivation for vaccine formulation.

The model has 474 reactions, 447 metabolites and 214 genes. Metabolites by compartment: cytoplasm 447.

Subsystems (reactions, genes):
- Reactions with no subsystem: 264, 0
- Exchange: 31, 0
- glicerolipidos: 12, 6
- biosintesis acido graso: 12, 5
- biosintesis ubiquinona: 9, 6
- biosintesis pirimidina T: 8, 7
- biosintesis purina G: 8, 5
- biosintesis pirimidina C: 8, 5
- biosintesis peptidoglican: 6, 5
- biosintesis purina: 6, 5
- biosintesis folato: 6, 6
- biosintesis CoA: 6, 4
- biosintesis lipopolisacarido: 5, 3
- degradacion arg: 5, 0
- biosintesis trp: 5, 5
- biosintesis FAD: 4, 3
- glicolisis: 4, 3
- biosintesis purina A: 4, 3
- biosintesis thr: 3, 4
- biosintesis esteroides: 3, 3
- biosintesis NAD: 3, 2
- biosintesis pirimidina: 3, 3
- pentosas: 2, 1
- mantencion hidrolisis atp: 2, 0
- ciclo de Krebs: 2, 2
- cadena transportadora-IV: 2, 9
- biosintesis ubiquinona_?: 2, 0
- biosintesis pirimidina U: 2, 2
- via anaplerotica: 2, 2
- aminoasucar metabolismo: 2, 2
- metabolismo glutation: 2, 3
- biosintesis lys: 2, 3
- 0-importe aa phe: 1, 0
- 0-importe aa val: 1, 0
- 0-importe aa cys: 1, 0
- 0-importe aa his: 1, 0
- 3-importe metal: 1, 0
- 2-glicerolipidos: 1, 0
- 0-importe aa leu: 1, 0
- catalasa: 1, 1
- polisacarido: 1, 0
- 2-polisacarido: 1, 0
- 0-importe aa lys: 1, 0
- degradacion pro: 1, 0
- biosintesis gln: 1, 1
- biosintesis poliamina: 1, 0
- 2-agua: 1, 0
- biosintesis tyr: 1, 0
- 2-biomasa proteina: 1, 71
- degradacion asp: 1, 1
- biosintesis NADP: 1, 1
- 1-importe/exporte NH4: 1, 0
- 2-biosintesis lipopolisacarido: 1, 0
- degradacion his-3: 1, 2
- 2-biosintesis poliamina: 1, 0
- 2-biosintesis peptidoglican: 1, 0
- hidrolisis Pi: 1, 1
- 0-importe aa met: 1, 0
- biosintesis peptidoglican_?: 1, 0
- 3-exporte proteina: 1, 0
- 0-importe aa thr: 1, 0
- 1-exporte etanol: 1, 0
- 2-biomasa ADN: 1, 24
- 0-importe aa iso: 1, 0
- biosintesis purina_?: 1, 1
- tioredoxina ?: 1, 2
- 1-exporte formamide: 1, 0
- 1-biomasa: 1, 0
- 0-importe aa arg: 1, 0
- LPS ?: 1, 0
- 2-biomasa ARN: 1, 11

Biomass reaction bio1: 0.0045 Spermidine(g) + 0.0465 core oligosaccharide lipid A(g) + 0.0375 Peptidoglycan polymer n subunits(g) + 0.05 phosphatidylethanolamine dioctadecanoyl(g) + 0.1 H2O(g) + 0.474 Protein biosynthesis (cpd17041_c0_c) + 0.219 RNA transcription + 0.0375 amylase(g) + 0.031 DNA replication => Biomass